A pathway curated in 16 organisms.

Sub-pathway: D-fructose 6-phosphate from D-ribulose 5-phosphate and formaldehyde
Step 1 of 2:
- 3-hexulose-6-phosphate synthase (EC 4.1.2.43), 15 proteins: D-ribulose 5-phosphate + formaldehyde = D-arabino-hex-3-ulose 6-phosphate
- 3-hexulose-6-phosphate synthase 1 (EC 4.1.2.43), 1 protein: D-ribulose 5-phosphate + formaldehyde = D-arabino-hex-3-ulose 6-phosphate
- 3-hexulose-6-phosphate synthase 2 (EC 4.1.2.43), 1 protein: D-ribulose 5-phosphate + formaldehyde = D-arabino-hex-3-ulose 6-phosphate
- 3-hexulose-6-phosphate synthase 3 (EC 4.1.2.43), 1 protein: D-ribulose 5-phosphate + formaldehyde = D-arabino-hex-3-ulose 6-phosphate
Step 2 of 2:
- 3-hexulose-6-phosphate isomerase (EC 5.3.1.27), 3 proteins: D-arabino-hex-3-ulose 6-phosphate = beta-D-fructose 6-phosphate

Pathway: formaldehyde assimilation via RuMP pathway (one-carbon metabolism).
